Curated chemical-gene interactions, Comparative Toxicogenomics Database
Organism: Sus scrofa

Effects on cell and tissue processes:
- [deoxynivalenol affects carboxylic acid metabolic process] which affects the abundance of the compound, in Jejunum, Enterocytes, Cell Line (PMID 37257635)
- [deoxynivalenol affects tricarboxylic acid cycle] which results in increased abundance of the compound, in Intestinal Mucosa, Cell Line (PMID 35307453)

Compound: Succinic Acid (MeSH D019802)
